MNXR164057: DNA oxidative demethylase

Reaction: formaldehyde + CO2 + succinate + an adenine in DNA = 2-oxoglutarate + O2 + an N1-methyladenine in DNA
Mass and charge balanced.
EC numbers: 1.14.11.33 (DNA oxidative demethylase)

The same reaction in each source database:
- MetaCyc RXN-18737: an N1-methyladenine in DNA + 2-oxoglutarate + dioxygen => an adenine in DNA + CO2 + formaldehyde + succinate
